Target: FAM25C
Organism: Homo sapiens
Identifier: B3EWG5
Protein name: Protein FAM25C

Regulation collected from pathway and interaction resources:
AR (Androgen receptor) regulates transcription of FAM25C [HTRIdb; PMID 20610535]